Caption: Redox strategy underpinning salt tolerance in rice. A differential modulation of the redox balance is pivotal for the protection against salt stress in the tolerant rice variety. In Baldo, a rapid and effective modulation of the antioxidative systems allows a delay of the oxidative damage to the cellular components and consequent impairment of cell-cycle progression and cell viability due to a shift toward an ROS signaling mode instead of a damaging one. In this context, glutathione metabolism was identified as a possible pathway, which contributes to conferring salt tolerance on rice. A variety-specific modulation of the expression of the enzyme γ ECS and regulation, at a post-transcriptional level, of sulfur assimilation, mediated by osa-miR395, can contribute to the delayed decrease in plant growth and viability observed in tolerant Baldo rice variety.
Paper: A Multifactorial Regulation of Glutathione Metabolism behind Salt Tolerance in Rice. Sara Cimini, et al. Antioxidants (Basel). 2022 Jun;11(6):1114. PMC9219684, F9
Pathway figure: Multifactorial Regulation of Glutathione Metabolism behind Salt Tolerance in Rice
